Organism: Homo sapiens

Ligands in cell-cell communication lists:
1. Adenosine monophosphate: listed by MetaLinksDB; metabolite binding; score 498
2. Calcium: listed by MetaLinksDB; metabolite binding; score 498
3. Glycerol: listed by MetaLinksDB; metabolite binding; score 498
4. Sodium: listed by MetaLinksDB; metabolite binding; score 498
5. Sulfate: listed by MetaLinksDB; metabolite binding; score 498

Receptor: GPR149
Protein name: Probable G protein-coupled receptor 149